IMP biosynthesis via salvage pathway in Methanohalobium evestigatum (strain ATCC BAA-1072 / DSM 3721 / NBRC 107634 / OCM 161 / Z-7303)

Class: Purine metabolism

Sub-pathway: IMP from hypoxanthine
Step 1 of 1: Hypoxanthine/guanine phosphoribosyltransferase, gene hpt (Metev_1361), UniProt D7E9E7, EC 2.4.2.8
  IMP + diphosphate = hypoxanthine + 5-phospho-alpha-D-ribose 1-diphosphate [RHEA:17973]
  GMP + diphosphate = guanine + 5-phospho-alpha-D-ribose 1-diphosphate [RHEA:25424]
  Location: Cytoplasm
  Function: Catalyzes a salvage reaction resulting in the formation of IMP that is energically less costly than de novo synthesis.
  Evidence for the pathway: by sequence model
